Reaction: UDP-L-arabinopyranose furanomutase
KEGG reaction R09009

Equation
UDP-L-arabinose <=> UDP-L-arabinofuranose

Compounds
  UDP-L-arabinose (C00935, C14H22N2O16P2)
  UDP-L-arabinofuranose (C18094, C14H22N2O16P2)

Substrate-product pairs
  UDP-L-arabinose / UDP-L-arabinofuranose (RC02396)

Pathways
  Amino sugar and nucleotide sugar metabolism (map00520)
  Metabolic pathways (map01100)
  Biosynthesis of nucleotide sugars (map01250)

Enzymes
  UDP-arabinopyranose mutase (EC 5.4.99.30)
  UDP-galactopyranose mutase (EC 5.4.99.9)

Orthologs
  UDP-galactopyranose mutase (glf, K01854): E. coli glf
  reversibly glycosylated polypeptide / UDP-arabinopyranose mutase (RGP, UTM, K13379): Arabidopsis RGP1, RGP3, RGP2, RGP5, RGP4

References
  Konishi T et al. A plant mutase that interconverts UDP-arabinofuranose and UDP-arabinopyranose. Glycobiology 17:345-54 (2007) PMID:17182701
  Zhang Q and Liu HW. Chemical synthesis of UDP-beta-L-arabinofuranose and its turnover to UDP-beta-L-arabinopyranose by UDP-galactopyranose mutase. Bioorg Med Chem Lett 11:145-9 (2001) PMID:11206446
